Chaperone protein DnaJ (dnaJ, UniProt P08622)

Organism: Escherichia coli K-12
Cofactors: 2 Zinc (II) ion
Copies in the complex: 2

Function:
Interacts with DnaK and GrpE to disassemble a protein complex at the origins of replication of phage lambda and several plasmids. Participates actively in the response to hyperosmotic and heat shock by preventing the aggregation of stress-denatured proteins and by disaggregating proteins, also in an autonomous, DnaK-independent fashion. Unfolded proteins bind initially to DnaJ; upon interaction with the DnaJ-bound protein, DnaK hydrolyzes its bound ATP, resulting in the formation of a stable complex. GrpE releases ADP from DnaK; ATP binding to DnaK triggers the release of the substrate protein, thus completing the reaction cycle. Several rounds of ATP-dependent interactions between DnaJ, DnaK and GrpE are required for fully efficient folding.

Reactions it takes part in:
Chaperone protein DnaJ => Chaperone protein DnaJ